Relations of Homo sapiens DPYS in HumanCyc, through Pathway Commons
Pathway Commons derived these pairs by rule from the database's reactions. Any PMIDs belong to those reactions, and may not test the pair.

DPYS controls consumption of hydantoin.
DPYS controls production of N-carbamoylglycine.